A biosynthetic gene cluster
Organism: Aspergillus flavus (NCBI taxon 5059)
Biosynthetic class: NRPS, Type I; PKS
Locus: JN712211.1. Evidence linking the locus to the compound: Knock-out studies
Annotation: completeness complete, quality questionable.

Genes, in cluster order
- maoA (AFA26383.1; 455 aa, + strand): monoamine oxidase
- dmaT (AFA26385.1; 437 aa, - strand): dimethylallyl tryptophan synthase. predicted role: biosynthetic; domains dmat
- cpaA (AFA26384.1; 3906 aa, + strand): polyketide synthase A. predicted role: biosynthetic; domain order PKS_KS(Iterative-KS) - PKS_AT - PKS_DH - PKS_KR - PP-binding - Condensation_LCL - AMP-binding - PCP - TD

Assembly line
Module Unk01 on cpaA (NRPS type1): adenylation selecting tryptophan [Structure-based inference; Feeding study]

References: PMID 22285533, PMID 19038354, doi:10.1016/0040-4020(68)88113-x

This cluster makes α-cyclopiazonic acid (MIBiG BGC0001874).

Compounds
- α-cyclopiazonic acid: C20H20N2O3, 336.3840 Da; class Tetramate alkaloid; SMILES O/C(C)=C(C1=O)/C([C@](N1C2(C)C)([H])[C@@]([C@@]2([H])C3)([H])C4=CNC5=CC=CC3=C54)=O; structure evidence: NMR [doi:10.1016/0040-4020(68)88113-x]